Organism: Arabidopsis thaliana
Source: PlantGSEA

Genes (14):
HB30, HB21, HB24, HB28, HB34, HB25, ZFHD1, HB26, HB33, HB27, HB32, HB23, HB31, HB22

Set: ZINC_FINGER-HOMEOBOX_GENE_FAMILY_ZHD_SUBFAMILY
zinc finger-homeobox gene family ,ZHD subfamily
Collection: other
